YM-254890
Mus musculus, Comparative Toxicogenomics Database, MeSH C475455

Interactions in context:
- YM-254890 inhibits the reaction [Glucose results in increased secretion of INS1 protein] (PMID 37217659)
- YM-254890 inhibits the reaction [Palmitic Acid promotes the reaction [Glucose results in increased secretion of INS1 protein]] (PMID 37217659)
